Organism: Cytophaga hutchinsonii (strain ATCC 33406 / DSM 1761 / CIP 103989 / NBRC 15051 / NCIMB 9469 / D465)

Sub-pathway: UDP from UMP (UMPK route)
Step 1 of 1: Uridylate kinase, gene pyrH (CHU_0577), UniProt Q11XK2, EC 2.7.4.22
  UMP + ATP = UDP + ADP [RHEA:24400]
  Regulation: Inhibited by UTP.
  Location: Cytoplasm
  Function: Catalyzes the reversible phosphorylation of UMP to UDP.
  Evidence for the pathway: by sequence model

Sub-pathway: CTP from UDP
Step 2 of 2: CTP synthase, gene pyrG (CHU_2536), UniProt Q11S24, EC 6.3.4.2
  UTP + L-glutamine + ATP + H2O = CTP + L-glutamate + ADP + phosphate + 2 H(+) [RHEA:26426]
  L-glutamine + H2O = L-glutamate + NH4(+) [RHEA:15889]
  UTP + NH4(+) + ATP = CTP + ADP + phosphate + 2 H(+) [RHEA:16597]
  Regulation: Allosterically activated by GTP, when glutamine is the substrate; GTP has no effect on the reaction when ammonia is the substrate. The allosteric effector GTP functions by stabilizing the protein conformation that binds the tetrahedral intermediate(s) formed during glutamine hydrolysis. Inhibited by the product CTP, via allosteric rather than competitive inhibition.
  Evidence for the pathway: by sequence model

Pathway: CTP biosynthesis via de novo pathway (pyrimidine metabolism) in Cytophaga hutchinsonii (strain ATCC 33406 / DSM 1761 / CIP 103989 / NBRC 15051 / NCIMB 9469 / D465).
